Pathway: pyridoxal 5'-phosphate salvage
Organism: Pseudomonas aeruginosa (strain UCBPP-PA14)

Class: Cofactor metabolism

Sub-pathway: pyridoxal 5'-phosphate from pyridoxal
Step 1 of 1: Pyridoxal kinase PdxY, gene pdxY (PA14_72780), UniProt Q02DJ3, EC 2.7.1.35
  pyridoxal + ATP = pyridoxal 5'-phosphate + ADP + H(+) [RHEA:10224]
  Cofactors: Mg(2+)
  Function: Pyridoxal kinase involved in the salvage pathway of pyridoxal 5'-phosphate (PLP). Catalyzes the phosphorylation of pyridoxal to PLP.
  Evidence for the pathway: by sequence model

Sub-pathway: pyridoxal 5'-phosphate from pyridoxamine 5'-phosphate
Step 1 of 1: Pyridoxine/pyridoxamine 5'-phosphate oxidase, gene pdxH (PA14_50800), UniProt Q02IL5, EC 1.4.3.5
  pyridoxamine 5'-phosphate + O2 + H2O = pyridoxal 5'-phosphate + H2O2 + NH4(+) [RHEA:15817]
  pyridoxine 5'-phosphate + O2 = pyridoxal 5'-phosphate + H2O2 [RHEA:15149]
  Cofactors: FMN
  Evidence for the pathway: by sequence model

Sub-pathway: pyridoxal 5'-phosphate from pyridoxine 5'-phosphate
Step 1 of 1: Pyridoxine/pyridoxamine 5'-phosphate oxidase, gene pdxH (PA14_50800), UniProt Q02IL5, EC 1.4.3.5
  pyridoxamine 5'-phosphate + O2 + H2O = pyridoxal 5'-phosphate + H2O2 + NH4(+) [RHEA:15817]
  pyridoxine 5'-phosphate + O2 = pyridoxal 5'-phosphate + H2O2 [RHEA:15149]
  Cofactors: FMN
  Evidence for the pathway: by sequence model
